Susceptibility and protective factors of the lectin pathway of complement and complement receptors, for HBV infection per se and HBV infection/leprosy
Hepatitis B Virus Infection Among Leprosy Patients: A Case for Polymorphisms Compromising Activation of the Lectin Pathway and Complement Receptors. Angelica Beate Winter Boldt, et al. Front Immunol. 2020;11:574457. PMC7904891, F1

Susceptibility and protective factors of the lectin pathway of complement and complement receptors, for HBV infection per se and HBV infection/leprosy. (A) High levels of fully functional proteins from the lectin pathway (with the possible exception of MASP-3), and probably also of complement receptors (CR1 and CRIg, officially VSIG4), are necessary to defeat HBV infection through complement activation and opsonophagocytosis. Recognition of HBV-associated molecular patterns by MBL and FCNs associated with MASPs causes MASP-1 autoactivation, MASP-1-driven transactivation of MASP-2 (complexed to another MBL or FCN oligomer), cleavage of C4 and C2, formation of the C3 convertase and cleavage of C3, covering the virus with C3b opsonins. These are recognized by CR1 and CRIg complement receptors, leading to phagocytosis and viral destruction. FCN-1 may also be presented on the phagocyte cell surface through recognition of self-sialic acid residues, but its function as a membrane receptor remains elusive. (B) In contrast, low levels of pattern-recognition receptors of the lectin pathway (marked with an asterisk), as well as of other complement proteins, are associated with higher susceptibility to HBV infection and leprosy/HBV infection (represented by Mycobacterium leprae within the phagolysosome). The associated polymorphisms cause: dysfunctional MBL, FCN-3 and MASP-2 molecules (given by the p.57E “C” variant in MBL, the frameshift caused by the +1637 deletion in FCN-3, and p.439H variant in MASP-2), lower MASP-1 levels and higher MASP-3 levels (associated with the MASP1*AC_CC haplotype), lower FCN-2 serum levels due to preferential alternative splicing of exon 2 and production of higher amounts of FCN-2 proteins with a shorter collagenous tail (associated with the FCN2*GGGCAC haplotype), and lower levels of functional FCN-1 levels (associated with eQTLs of the FCN1*1 haplotype). These alterations are expected to greatly reduce activation of the lectin complement pathway or to inhibit it (e.g., due to higher MASP-3 levels, as well as dysfunctional MASP-2 molecules). Furthermore, the p.1208Arg encoded by CR1*3A haplotypes and CRIg molecules encoded by VSIG4*TGGRCG increase susceptibility to the disease, probably by affecting internalization of the virus. MBL, Mannan-binding lectin; FCN, ficolin; MASP, MBL-associated serine protease; CR1, complement receptor 1; CRIg, complement receptor immunoglobulin, encoded by VSIG4 (V-set and immunoglobulin domain containing 4). Red upward-pointing arrows: high/normal expression of functional MASP homodimers/MBL/FCN oligomers. Green downward-pointing arrows: low expression of functional MASP homodimers/MBL/FCN oligomers (sometimes accompanied by high levels of dysfunctional molecules, forming dimers/trimers that do not complex with MASP molecules).

Text mining of the figure suggests these Homo sapiens genes: MASP1, C4A, C4B, C3, FCN3, CR1
